The Lactococcin 972 (Lactococcin 972) Family (TC 1.C.37)

Transporter Classification Database family. Class 1: Channels/Pores; subclass 1.C: Pore-Forming Toxins (Proteins and Peptides).

A single sequenced protein comprises the lactococcin 972 family. This protein is plasmid-encoded in Lactococcus lactis. The mature protein is 66 aas long, but it is exported as a 91-residue precursor via the Sec (PSII) protein secretory pathway. It is cleaved extracellularly. It is encoded within a 2 cistron operon that also encodes a 563-residue immunity protein with 7 putative TMSs. Two transcripts are made: one encompasses the whole operon and is synthesized during the exponential growth phase; the other includes only the bacteriocin structural gene and is made both during the exponential and stationary growth phases.